BioModels BIOMD0000000312: Tyson2003_Perfect_Adaption

Organism: cellular organisms
Publication: PMID 12648679
Annotated as: GO:0051098

This is an SBML implementation the model of the perfect adaptor (figure 1d) described in the article:
Sniffers, buzzers, toggles and blinkers: dynamics of regulatory and signaling pathways in the cell.
Tyson JJ, Chen KC, Novak B. Curr Opin Cell Biol. 2003 Apr;15(2):221-31. PubmedID:12648679; DOI:10.1016/S0955-0674(03)00017-6;
Abstract:
The physiological responses of cells to external and internal stimuli are governed by genes and proteins interacting in complex networks whose dynamical properties are impossible to understand by intuitive reasoning alone. Recent advances by theoretical biologists have demonstrated that molecular regulatory networks can be accurately modeled in mathematical terms. These models shed light on the design principles of biological control systems and make predictions that have been verified experimentally.
Originally created by libAntimony v1.4 (using libSBML 3.4.1)

Compartments: env (size 1) GO:0005623

Species
- R: CHEBI:36080
- X: initial 0; CHEBI:36080
- S: fixed

Reactions
1. r1 (biochemical reaction): (nothing) => R
   essential activator: S
   rate = env * k1 * S
   GO:0009058
2. r2 (degradation): R => (nothing)
   essential activator: X
   rate = env * k2 * R * X
   GO:0009056
3. r3 (biochemical reaction): (nothing) => X
   essential activator: S
   rate = env * k3 * S
   GO:0009058
4. r4 (degradation): X => (nothing)
   rate = env * k4 * X
   GO:0009056

Rules and equations
- S = 1 * floor(time / tau)

Parameters
k1 = 2 per s; k2 = 2 per M per s; k3 = 1 per s; k4 = 1 per s; tau = 4 s

Initial assignments
- R = k1 * k4 / (k2 * k3)